Pathway figure: DIETARY HYPERGLYCEMIA, GLYCEMIC INDEX AND METABOLIC RETINAL DISEASES
Paper: DIETARY HYPERGLYCEMIA, GLYCEMIC INDEX AND METABOLIC RETINAL DISEASES. Chung-Jung Chiu, et al. Prog Retin Eye Res. ;30(1):18-53. PMC4005015, F8
Possible Homo sapiens genes, matched automatically to the figure's text: CREB3L1, GFPT1, CREB3L3, PRKCQ, TGFB1, PRKCA, PRKD3, SP1, PRKCG, ATF1, PRKCD, CREB3L2, PRKCI, PRKCZ, OGT, PRKCE, CREB5, NOS3, PRKCB, SERPINE1, PRKCH, CREM, TFAP2A, CREB1, ATF2, CREB3L4, CREB3

Caption: The hyperglycemic hexosamine pathway starting from the glycolytic intermediate, F-6-P, which is converted by GFAT to glucosamine-6-P and eventually to UDPGlcNAc, an O-linked GlcNAc. Intracellular glycosylation by adding GlcNAc moieties to serine and threonine residues of proteins (e.g. transcription factors) is catalysed by OGT. Increased glycosylation of transcription factors, such as Sp1, AP2 and CREB, often at phosphorylation sites, increases the expression of cytokines and enzymes, including TGF- β 1, PAI-1, and glycosyltransferase. In addition, AGEs can exert cellular effects by increasing a-series ganglioside levels to inhibit retinal pericyte cell proliferation. Other cytoplasmic proteins are also subjects to dynamical modification by hyperglycemia-induced O-linked GlcNAc, such as the inhibition of eNOS activity by O-acetylglucosaminylation at the Akt site of the eNOS protein and activations of various PKC isoforms by glucosamine without membrane translocation.
